Enzyme: 2-hydroxy-3-oxopropionate reductase
EC 1.1.1.60
Class: Oxidoreductases > Acting on the CH-OH group of donors > With NAD+ or NADP+ as acceptor
Systematic name: D-glycerate:NAD(P)+ oxidoreductase
Also called: tartronate semialdehyde reductase; (R)-glycerate:NAD(P)+ oxidoreductase

Reaction:
- D-glycerate + NAD(P)+ = 2-hydroxy-3-oxopropanoate + NAD(P)H + H+

Reactions in KEGG:
- D-Glycerate + NAD+ <=> 2-Hydroxy-3-oxopropanoate + NADH + H+ (R01745)
- D-Glycerate + NADP+ <=> 2-Hydroxy-3-oxopropanoate + NADPH + H+ (R01747)

Substrates:
- D-glycerate; NAD+; NADP+

Products:
- 2-hydroxy-3-oxopropanoate; NADH; NADPH; H+

Pathways:
- Glyoxylate and dicarboxylate metabolism (map00630)
- Metabolic pathways (map01100)

Orthologs:
- 2-hydroxy-3-oxopropionate reductase (garR, glxR, K00042): E. coli glxR, garR

History:
- EC 1.1.1.60 created 1965

References:
- GOTTO AM and KORNBERG HL. The metabolism of C2 compounds in micro-organisms. 7. Preparation and properties of crystalline tartronic semialdehyde reductase. Biochem J 81:273-84 (1961) PMID:13900766
